Pathway: lipopolysaccharide biosynthesis
Organism: Yersinia pseudotuberculosis serotype I (strain IP32953)

Class: Bacterial outer membrane biogenesis

Member: Bifunctional polymyxin resistance protein ArnA, gene arnA (YPTB2328), UniProt Q93PD8, EC 2.1.2.13, 1.1.1.305
  UDP-alpha-D-glucuronate + NAD(+) = UDP-beta-L-threo-pentopyranos-4-ulose + CO2 + NADH [RHEA:24702]
  UDP-4-amino-4-deoxy-beta-L-arabinose + (6R)-10-formyltetrahydrofolate = UDP-4-deoxy-4-formamido-beta-L-arabinose + (6S)-5,6,7,8-tetrahydrofolate + H(+) [RHEA:24706]
  Function: Bifunctional enzyme that catalyzes the oxidative decarboxylation of UDP-glucuronic acid (UDP-GlcUA) to UDP-4-keto-arabinose (UDP-Ara4O) and the addition of a formyl group to UDP-4-amino-4-deoxy-L-arabinose (UDP-L-Ara4N) to form UDP-L-4-formamido-arabinose (UDP-L-Ara4FN). The modified arabinose is attached to lipid A and is required for resistance to polymyxin and cationic antimicrobial peptides.
  Evidence for the pathway: by sequence model
Member: UDP-4-amino-4-deoxy-L-arabinose--oxoglutarate aminotransferase, gene arnB (YPTB2330), UniProt Q7BF87, EC 2.6.1.87
  UDP-4-amino-4-deoxy-beta-L-arabinose + 2-oxoglutarate = UDP-beta-L-threo-pentopyranos-4-ulose + L-glutamate [RHEA:24710]
  Cofactors: pyridoxal 5'-phosphate
  Function: Catalyzes the conversion of UDP-4-keto-arabinose (UDP-Ara4O) to UDP-4-amino-4-deoxy-L-arabinose (UDP-L-Ara4N). The modified arabinose is attached to lipid A and is required for resistance to polymyxin and cationic antimicrobial peptides.
  Evidence for the pathway: by sequence model
Member: Undecaprenyl-phosphate 4-deoxy-4-formamido-L-arabinose transferase, gene arnC (YPTB2329), UniProt Q93PD9, EC 2.4.2.53
  UDP-4-deoxy-4-formamido-beta-L-arabinose + di-trans,octa-cis-undecaprenyl phosphate = 4-deoxy-4-formamido-alpha-L-arabinopyranosyl di-trans,octa-cis-undecaprenyl phosphate + UDP [RHEA:27722]
  Location: Cell inner membrane; Multi-pass membrane protein
  Function: Catalyzes the transfer of 4-deoxy-4-formamido-L-arabinose from UDP to undecaprenyl phosphate. The modified arabinose is attached to lipid A and is required for resistance to polymyxin and cationic antimicrobial peptides. Not required for full virulence.
  Evidence for the pathway: by sequence model
Member: Probable 4-deoxy-4-formamido-L-arabinose-phosphoundecaprenol deformylase ArnD, gene arnD (YPTB2327), UniProt Q7BF86, EC 3.5.1.n3
  4-deoxy-4-formamido-alpha-L-arabinopyranosyl di-trans,octa-cis-undecaprenyl phosphate + H2O = 4-amino-4-deoxy-alpha-L-arabinopyranosyl di-trans,octa-cis-undecaprenyl phosphate + formate [RHEA:27734]
  Function: Catalyzes the deformylation of 4-deoxy-4-formamido-L-arabinose-phosphoundecaprenol to 4-amino-4-deoxy-L-arabinose-phosphoundecaprenol. The modified arabinose is attached to lipid A and is required for resistance to polymyxin and cationic antimicrobial peptides.
  Evidence for the pathway: by sequence model
Member: Probable 4-amino-4-deoxy-L-arabinose-phosphoundecaprenol flippase subunit ArnE, gene arnE (YPTB2325), UniProt Q66A07
  Location: Cell inner membrane; Multi-pass membrane protein
  Function: Translocates 4-amino-4-deoxy-L-arabinose-phosphoundecaprenol (alpha-L-Ara4N-phosphoundecaprenol) from the cytoplasmic to the periplasmic side of the inner membrane.
  Evidence for the pathway: by sequence model
Member: Probable 4-amino-4-deoxy-L-arabinose-phosphoundecaprenol flippase subunit ArnF, gene arnF (YPTB2324), UniProt Q93PD4
  Location: Cell inner membrane; Multi-pass membrane protein
  Function: Translocates 4-amino-4-deoxy-L-arabinose-phosphoundecaprenol (alpha-L-Ara4N-phosphoundecaprenol) from the cytoplasmic to the periplasmic side of the inner membrane.
  Evidence for the pathway: by sequence model
Member: CDP-6-deoxy-L-threo-D-glycero-4-hexulose-3-dehydrase reductase, gene ascD (YPTB0998), UniProt Q66DP5, EC 1.17.1.-
  Function: Participates in the conversion of CDP-6-deoxy-D-glycero-L-threo-4-hexulose to 3,6-dideoxy-D-glycero-D-glycero-4-hexulose together with CDP-6-deoxy-D-glycero-L-threo-4-hexulose-3-dehydrase (E1) in two consecutive steps. The detailed mechanism of E3 is not yet resolved.
Member: 2-dehydro-3-deoxyphosphooctonate aldolase, gene kdsA (YPTB2009), UniProt Q66AX1, EC 2.5.1.55
  D-arabinose 5-phosphate + phosphoenolpyruvate + H2O = 3-deoxy-alpha-D-manno-2-octulosonate-8-phosphate + phosphate [RHEA:14053]
  Location: Cytoplasm
  Evidence for the pathway: by sequence model
Member: 3-deoxy-manno-octulosonate cytidylyltransferase, gene kdsB (YPTB1425), UniProt Q66CH8, EC 2.7.7.38
  3-deoxy-alpha-D-manno-oct-2-ulosonate + CTP = CMP-3-deoxy-beta-D-manno-octulosonate + diphosphate [RHEA:23448]
  Location: Cytoplasm
  Evidence for the pathway: by sequence model
